Relations of Homo sapiens ASTN2-AS1 in Comparative Toxicogenomics Database, through Pathway Commons

ASTN2-AS1 is affected by chloropicrin [PMID 26352163, 28476498]; temozolomide [PMID 31758290].